Organism: Homo sapiens

Ligands in cell-cell communication lists:
1. HLA-E (HLA class I histocompatibility antigen, alpha chain E): listed by ConnectomeDB2025, NicheNet v2; PMID 15728498

Receptor: KLRC3
Protein name: NKG2-E type II integral membrane protein